Category: ABCB;Active_transporters
Organism: Homo sapiens
Source: Almen2009, classes

Members (11):
ABCB1, ABCB10, ABCB11, ABCB4, ABCB5, ABCB6, ABCB7, ABCB8, ABCB9, TAP1, TAP2